Caption: Role of Glucose Metabolism in ACVD Development. A) Representative time course of changes in plasma glucose levels and its effect on inflammatory trends show effects of glucose uptake on lipoxidation and endothelial dysfunction in ACVD [Adapted []]; B) Enzymatic degradation of polysaccharides by digestive enzymes leads to increased glucose abundance and subsequent direct/indirect ROS stress in progressing atheroma. Multiple mechanisms including NADPH oxidase (NOX), insulin receptor substrate-1 (IRS-1), and glycated lipids (AGE) contribute to inflammatory and proliferative pathway activation. However, the causal effect of inflammatory and immune response leading to increased glucose uptake and energy homeostatic dysregulation is yet to be fully elucidated. Figure generated using BioRender.
Paper: Lipid oxidation in pathophysiology of atherosclerosis: Current understanding and therapeutic strategies. Rahagir Salekeen, et al. Int J Cardiol Cardiovasc Risk Prev. 2022 Sep;14:200143. PMC9434419, F5
Pathway figure: Lipid oxidation in pathophysiology of atherosclerosis: Current understanding and therapeutic strategies
